A KEGG ortholog group

[Reactions catalysed]
* Caffeine + NADPH + Oxygen + H+ <=> 1,7-Dimethylxanthine + NADP+ + Formaldehyde + H2O (R07939)
* Caffeine + NADH + H+ + Oxygen <=> 1,7-Dimethylxanthine + NAD+ + Formaldehyde + H2O (R07954)
* Theobromine + NADH + H+ + Oxygen <=> 7-Methylxanthine + NAD+ + Formaldehyde + H2O (R07961)
* Theobromine + NADPH + H+ + Oxygen <=> 7-Methylxanthine + NADP+ + Formaldehyde + H2O (R07962)
* 3-Methylxanthine + NADH + H+ + Oxygen <=> Xanthine + NAD+ + Formaldehyde + H2O (R07967)
* 3-Methylxanthine + NADPH + H+ + Oxygen <=> Xanthine + NADP+ + Formaldehyde + H2O (R07968)
* Theophylline + NADH + H+ + Oxygen <=> 1-Methylxanthine + NAD+ + Formaldehyde + H2O (R07975)
* Theophylline + NADPH + H+ + Oxygen <=> 1-Methylxanthine + NADP+ + Formaldehyde + H2O (R07976)

[Pathways]
* Caffeine metabolism (map00232)
* Metabolic pathways (map01100)
* Biosynthesis of secondary metabolites (map01110)
* Microbial metabolism in diverse environments (map01120)

[Modules]
* Caffeine degradation, caffeine => xanthine (M00915)

[Functional classification]
* Enzymes > 1. Oxidoreductases > 1.14  Acting on paired donors, with incorporation or reduction of molecular oxygen > 1.14.13  With NADH or NADPH as one donor, and incorporation of one atom of oxygen into the other donor > 1.14.13.179  this ortholog

The ortholog described above: methylxanthine N3-demethylase
KEGG ortholog K21723
Symbol: ndmB
EC: 1.14.13.179

[Cross-references]
* COG: COG4638

[References]
* Summers RM et al. Novel, highly specific N-demethylases enable bacteria to live on caffeine and related purine alkaloids. J Bacteriol 194:2041-9 (2012) doi:10.1128/JB.06637-11
